Reaction catalysed:
- succinate semialdehyde + NADP(+) + CoA = succinyl-CoA + NADPH + H(+)
Rhea reactions: succinate semialdehyde + NADP(+) + CoA = succinyl-CoA + NADPH + H(+) (RHEA:26450)
Cofactors recorded on its proteins: Zn(2+) (1)

Swiss-Prot proteins (2 in 2 organisms):
- Clostridium kluyveri (strain ATCC 8527 / DSM 555 / NBRC 12016 / NCIMB 10680 / K1): sucD (P38947)
- Metallosphaera sedula (strain ATCC 51363 / DSM 5348 / JCM 9185 / NBRC 15509 / TH2): Msed_1424 (A4YGN0)

This is EC 1.2.1.76, succinate-semialdehyde dehydrogenase (acetylating).
Other names: coenzyme-A-dependent succinate-semialdehyde dehydrogenase; succinyl-CoA reductase
Class: Oxidoreductases (EC 1.-.-.-) > Acting on the aldehyde or oxo group of donors (EC 1.2.-.-) > With NAD(+) or NADP(+) as acceptor (EC 1.2.1.-)
Comments:
- Catalyzes the NADPH-dependent reduction of succinyl-CoA to succinate semialdehyde.
- The enzyme has been described in Clostridium kluyveri, where it participates in succinate fermentation, and in Metallosphaera sedula, where it participates in the 3-hydroxypropanoate/4-hydroxybutyrate cycle, an autotrophic CO2 fixation pathway found in some thermoacidophilic archaea.
